MNXR156221: CDP-ethanolamine: diacylglycerol ethanolamine phosphotransferase (16:1(9Z)/22:6(4Z,7Z,10Z,13Z,16Z,19Z))

Reaction: 1,2-Diacyl-sn-glycerol(16:1(9Z)/22:6(4Z,7Z,10Z,13Z,16Z,19Z)) + CDP-ethanolamine = Phosphatidylethanolamine(16:1(9Z)/22:6(4Z,7Z,10Z,13Z,16Z,19Z)) + CMP
Not balanced or not checked.

The same reaction in each source database:
- BiGG ETHAPT_HDE_DHA_c (CDP-ethanolamine: diacylglycerol ethanolamine phosphotransferase (16:1(9Z)/22:6(4Z,7Z,10Z,13Z,16Z,19Z))): CMP C9H12N3O8P + H+ + Phosphatidylethanolamine(16:1(9Z)/22:6(4Z,7Z,10Z,13Z,16Z,19Z)) = CDPethanolamine C11H19N4O11P2 + 1,2-Diacyl-sn-glycerol(16:1(9Z)/22:6(4Z,7Z,10Z,13Z,16Z,19Z))
